Organism: Escherichia coli K-12 MG1655
General function: signal transduction
Specific function: Signal transducer for aerotaxis. The aerotactic response is the accumulation of cells around air bubbles. The nature of the sensory stimulus detected by this protein is the proton motive force or cellular redox state. It uses a FAD prosthetic group as a redox sensor to monitor oxygen levels.

## Gene Ontology
Function: identical protein binding; integral component of membrane; plasma membrane; positive aerotaxis; signal transducer activity; signal transduction

Protein: Aerotaxis receptor (aer, b3072, UniProt P50466)